Reaction: H2O + (S)-alpha-Cyano(6-methoxy-2-naphthyl)-methyl-(2S)-2-(4-chlorophenyl)-3-methyl butanoate <-> (S)-alpha-Cyano(6-methoxy-2-naphthyl)-methanol + (2S)-2-(4-Chlorophenyl)-3-methyl butanoate (SABIO-RK)

Homo sapiens: carboxylesterase (EC 3.1.1.1), CES1 (P23141). Source: Characterization of pyrethroid hydrolysis by the human liver carboxylesterases hCE-1 and hCE-2 (PMID 16359636).
  H2O + (S)-alpha-Cyano(6-methoxy-2-naphthyl)-methyl-(2S)-2-(4-chlorophenyl)-3-methyl butanoate => (S)-alpha-Cyano(6-methoxy-2-naphthyl)-methanol + (2S)-2-(4-Chlorophenyl)-3-methyl butanoate; tissue liver; rate law Michaelis-Menten; recombinant; pH 8, 37 °C; kcat/Km((S)-alpha-Cyano(6-methoxy-2-naphthyl)-methyl-(2S)-2-(4-chlorophenyl)-3-methyl butanoate) 666.7 ± 500 M^-1 s^-1, kcat 0.0005 ± 0.0001667 s^-1, Km((S)-alpha-Cyano(6-methoxy-2-naphthyl)-methyl-(2S)-2-(4-chlorophenyl)-3-methyl butanoate) 8e-07 ± 3e-07 M